10-hydroxywarfarin
Homo sapiens, Comparative Toxicogenomics Database, MeSH C065719

Interactions in context:
- 10-hydroxywarfarin binds to and results in decreased activity of CYP2C9 protein (PMID 20429590)
- [10-hydroxywarfarin binds to and results in increased activity of NR1I2 protein] which results in increased expression of CYP2C9 mRNA (PMID 20735727)
- 10-hydroxywarfarin inhibits the reaction [[CYP2C9 protein results in increased hydroxylation of Warfarin] which results in increased chemical synthesis of 7-hydroxywarfarin] (PMID 20429590)
- [CYP2C9 gene polymorphism affects the metabolism of Warfarin] which affects the abundance of 10-hydroxywarfarin (PMID 27539372)
- [10-hydroxywarfarin binds to and results in increased activity of NR1I2 protein] which results in increased expression of CYP3A4 mRNA (PMID 20735727)
- CYP3A4 protein affects the chemical synthesis of 10-hydroxywarfarin (PMID 16035367)
- 10-hydroxywarfarin binds to and results in increased activity of NR1I2 protein (PMID 20735727)
- 10-hydroxywarfarin binds to and results in decreased activity of UGT2B7 protein (PMID 25393417)
- [10-hydroxywarfarin binds to and results in decreased activity of UGT2B7 protein] which results in decreased glucuronidation of Zidovudine (PMID 25393417)
- 10-hydroxywarfarin inhibits the reaction [UGT2B7 protein results in increased glucuronidation of Zidovudine] (PMID 25393417)

Effects on cell and tissue processes:
- 10-hydroxywarfarin results in decreased xenobiotic glucuronidation, in Microsomes, Liver (PMID 25393417)
- [10-hydroxywarfarin results in decreased xenobiotic glucuronidation] which results in decreased glucuronidation of Zidovudine, in Microsomes, Liver (PMID 25393417)
